Pathway figure: Effects of r-ESW of different intensities on osteoporotic rats
Paper: Shockwave-driven activation of endoplasmic reticulum stress in osteoblasts to enhance bone formation under osteoporotic conditions. Dun Luo, et al. Regen Biomater. 2025;12(NA). PMC12448281, F1
Text mining of the figure suggests these Homo sapiens genes: ATF4, IK, DYRK3, BGLAP, CDKN1A, TCEAL1, NSG1, H3P16, CDKN2A, H3P10, EIF2AK3

Caption: Schematic representation of the effects of r-ESW of different intensities on osteoporotic rats. (A) Treatment of osteoporotic rats using r-ESW of different intensities. (B) r-ESW altered endoplasmic reticulum-mediated signaling pathways. (C) Effects of r-ESW of different intensities on endoplasmic reticulum stress, osteogenesis, senescence and inflammation in osteoporotic rats
